a globoside MSGG (d18:1(4E)) + CMP-N-acetyl-beta-neuraminate = a globoside DSGG (d18:1(4E)) + CMP + H(+)
Rhea reaction RHEA:77679

Left side:
- a globoside MSGG (d18:1(4E)) [α-NeuAc-(2→3)-β-D-Gal-(1→3)-β-D-GalNAc-(1→3)-α-D-Gal-(1→4)-β-D-Gal-(1→4)-β-D-Glc-(1↔1')-N-acylsphingosine]: CHEBI:140718; formula C62H105N3O36R, charge -1; SMILES *C(=O)N[C@@H](CO[C@@H]1O[C@H](CO)[C@@H](O[C@@H]2O[C@H](CO)[C@H](O[C@H]3O[C@H](CO)[C@H](O)[C@H](O[C@@H]4O[C@H](CO)[C@H](O)[C@H](O[C@@H]5O[C@H](CO)[C@H](O)[C@H](O[C@]6(C(=O)[O-])C[C@H](O)[C@@H](NC(C)=O)[C@H]([C@H](O)[C@H](O)CO)O6)[C@H]5O)[C@H]4NC(C)=O)[C@H]3O)[C@H](O)[C@H]2O)[C@H](O)[C@H]1O)[C@H](O)/C=C/CCCCCCCCCCCCC
- CMP-N-acetyl-beta-neuraminate [CMP-N-acetyl-β-neuraminate(2−)]: CHEBI:57812; formula C20H29N4O16P, charge -2; SMILES CC(=O)N[C@H]1[C@H]([C@H](O)[C@H](O)CO)O[C@](OP(=O)([O-])OC[C@H]2O[C@@H](n3ccc(N)nc3=O)[C@H](O)[C@@H]2O)(C(=O)[O-])C[C@@H]1O
Right side:
- a globoside DSGG (d18:1(4E)) [α-NeuAc-(2→3)-β-D-Gal-(1→3)-[α-NeuAc-(2→6)]-β-D-GalNAc-(1→3)-α-D-Gal-(1→4)-β-D-Gal-(1→4)-β-D-Glc-(1↔1')-N-acylsphingosine]: CHEBI:140721; formula C73H121N4O44R, charge -2; SMILES *C(=O)N[C@@H](CO[C@@H]1O[C@H](CO)[C@@H](O[C@@H]2O[C@H](CO)[C@H](O[C@H]3O[C@H](CO)[C@H](O)[C@H](O[C@@H]4O[C@H](CO[C@]5(C(=O)[O-])C[C@H](O)[C@@H](NC(C)=O)[C@H]([C@H](O)[C@H](O)CO)O5)[C@H](O)[C@H](O[C@@H]5O[C@H](CO)[C@H](O)[C@H](O[C@]6(C(=O)[O-])C[C@H](O)[C@@H](NC(C)=O)[C@H]([C@H](O)[C@H](O)CO)O6)[C@H]5O)[C@H]4NC(C)=O)[C@H]3O)[C@H](O)[C@H]2O)[C@H](O)[C@H]1O)[C@H](O)/C=C/CCCCCCCCCCCCC
- CMP [cytidine 5'-monophosphate(2−)]: CHEBI:60377; formula C9H12N3O8P, charge -2; SMILES Nc1ccn([C@@H]2O[C@H](COP(=O)([O-])[O-])[C@@H](O)[C@H]2O)c(=O)n1
- H(+) [hydron]: CHEBI:15378; formula H, charge 1; SMILES [H+]
Reaction SMILES (left to right): *C(=O)N[C@@H](CO[C@@H]1O[C@H](CO)[C@@H](O[C@@H]2O[C@H](CO)[C@H](O[C@H]3O[C@H](CO)[C@H](O)[C@H](O[C@@H]4O[C@H](CO)[C@H](O)[C@H](O[C@@H]5O[C@H](CO)[C@H](O)[C@H](O[C@]6(C(=O)[O-])C[C@H](O)[C@@H](NC(C)=O)[C@]([H])([C@H](O)[C@H](O)CO)O6)[C@H]5O)[C@H]4NC(C)=O)[C@H]3O)[C@H](O)[C@H]2O)[C@H](O)[C@H]1O)[C@H](O)/C=C/CCCCCCCCCCCCC.[H][C@@]1([C@H](O)[C@H](O)CO)O[C@](OP(=O)([O-])OC[C@H]2O[C@@H](N3C=CC(N)=NC3=O)[C@H](O)[C@@H]2O)(C(=O)[O-])C[C@H](O)[C@H]1NC(C)=O>>*C(=O)N[C@@H](CO[C@@H]1O[C@H](CO)[C@@H](O[C@@H]2O[C@H](CO)[C@H](O[C@H]3O[C@H](CO)[C@H](O)[C@H](O[C@@H]4O[C@H](CO[C@]5(C(=O)[O-])C[C@H](O)[C@@H](NC(C)=O)[C@]([H])([C@H](O)[C@H](O)CO)O5)[C@H](O)[C@H](O[C@@H]5O[C@H](CO)[C@H](O)[C@H](O[C@]6(C(=O)[O-])C[C@H](O)[C@@H](NC(C)=O)[C@]([H])([C@H](O)[C@H](O)CO)O6)[C@H]5O)[C@H]4NC(C)=O)[C@H]3O)[C@H](O)[C@H]2O)[C@H](O)[C@H]1O)[C@H](O)/C=C/CCCCCCCCCCCCC.NC1=NC(=O)N([C@@H]2O[C@H](COP(=O)([O-])[O-])[C@@H](O)[C@H]2O)C=C1.[H+]
Status: approved, chemically balanced.
Gene Ontology function: GO:0047290 alpha-N-acetylneuraminyl-2,3-beta-galactosyl-1,3-N-acetyl-galactosaminide 6-alpha-sialyltransferase activity
Specific form of: a globoside MSGG + CMP-N-acetyl-beta-neuraminate = a globoside DSGG + CMP + H(+) (RHEA:56088)

Literature: PMID:17123352
